Ligand: Nrxn3
Organism: Mus musculus
Protein name: Neurexin-3

Receptors in cell-cell communication lists:
Nlgn1 (Neuroligin-1): listed by Baccin 2020, CellChatDB v2, NeuronChatDB, OmniPath ligrecextra; NRXN signalling; cell-cell contact; KEGG: mmu04514; Synaptic-adhesion-molecule; membrane ligand; curators' verdict: not expressed
Nlgn2 (Neuroligin-2): listed by Baccin 2020, CellChatDB v2, NeuronChatDB, OmniPath ligrecextra; NRXN signalling; cell-cell contact; KEGG: mmu04514; Synaptic-adhesion-molecule; membrane ligand; curators' verdict: not expressed
Nlgn3 (Neuroligin-3): listed by Baccin 2020, CellChatDB v2, NeuronChatDB; most lists have ligand and receptor the other way round; NRXN signalling; cell-cell contact; KEGG: mmu04514; Synaptic-adhesion-molecule; membrane ligand; curators' verdict: not expressed
Lrrtm2 (Leucine-rich repeat transmembrane neuronal protein 2): listed by CellChatDB v2, ConnectomeDB2025; NRXN signalling; cell-cell contact; inferred from the human pair; PMID 20519524, 20064387, 20064388
Adgrl1 (Adhesion G protein-coupled receptor L1): listed by CellChatDB v2; ADGRL signalling; cell-cell contact; PMID 25728924, 34022279, 27091502, 35907405
Clstn3 (Calsyntenin-3): listed by ConnectomeDB2025; PMID 32434929
Dag1 (Dystroglycan 1): listed by ConnectomeDB2025; inferred from the human pair; PMID 11470830
Lrrtm1 (Leucine-rich repeat transmembrane neuronal protein 1): listed by CellChatDB v2; NRXN signalling; cell-cell contact; PMID 20519524, 20064387, 20064388
Lrrtm3 (Leucine-rich repeat transmembrane neuronal protein 3): listed by CellChatDB v2; NRXN signalling; cell-cell contact; PMID 20519524, 20064387, 20064388
Lrrtm4 (Leucine-rich repeat transmembrane neuronal protein 4): listed by CellChatDB v2; NRXN signalling; cell-cell contact; PMID 20519524, 20064387, 20064388